Pathway figure: Purine salvage pathway in the intraerythrocytic P
Paper: Metabolic Fate of Fumarate, a Side Product of the Purine Salvage Pathway in the Intraerythrocytic Stages of Plasmodium falciparum. Vinay Bulusu, et al. J Biol Chem. 2011 Mar 18;286(11):9236-9245. PMC3059058, F1

Caption: Purine salvage pathway in the intraerythrocytic P. falciparum. Adenosine and hypoxanthine salvaged from the host are converted to IMP, which then branches out to form AMP and GMP. Excess AMP is deaminated back to IMP to constitute purine nucleotide cycle. A molecule of fumarate is also generated for each molecule of AMP. The arrow and the question mark have been put in to emphasize that the reutilization pathway of fumarate has not been elucidated.
